Lapatinib
Mus musculus, Comparative Toxicogenomics Database, MeSH D000077341

Lapatinib results in decreased phosphorylation of protein:
- Erbb2 (PMID 20197467)

Effects on cell and tissue processes:
- [Lapatinib metabolite results in increased cellular response to UV] which results in decreased cellular metabolic process, in 3T3 Cells (PMID 32815004)
- [Lapatinib results in increased cellular response to UV] which results in decreased cellular metabolic process, in 3T3 Cells (PMID 32815004)
- Lapatinib metabolite results in increased cellular response to UV, in 3T3 Cells (PMID 32815004)
- Lapatinib results in increased cellular response to UV, in 3T3 Cells (PMID 32815004)
